Reaction: H2O + 2-Benzyl-3-phenyloxirane <-> 1,3-Diphenyl-1,2-propanediol (SABIO-RK)

Arabidopsis thaliana: soluble epoxide hydrolase (EC 3.3.2.10), SEH (Q42566). Source: Cress and potato soluble epoxide hydrolases: purification, biochemical characterization, and comparison to mammalian enzymes (PMID 10860549).
  H2O + 2-Benzyl-3-phenyloxirane => 1,3-Diphenyl-1,2-propanediol; inhibited by Chalcone oxide
  H2O + 2-Benzyl-3-phenyloxirane => 1,3-Diphenyl-1,2-propanediol; inhibited by 4-Fluorochalcone oxide
  H2O + 2-Benzyl-3-phenyloxirane => 1,3-Diphenyl-1,2-propanediol; inhibited by 4-Bromochalcone oxide
  H2O + 2-Benzyl-3-phenyloxirane => 1,3-Diphenyl-1,2-propanediol; inhibited by 4-Methylchalcone oxide
  H2O + 2-Benzyl-3-phenyloxirane => 1,3-Diphenyl-1,2-propanediol; inhibited by 4'-Fluorochalcone oxide
  H2O + 2-Benzyl-3-phenyloxirane => 1,3-Diphenyl-1,2-propanediol; inhibited by 4'-Bromochalcone oxide
  2-Benzyl-3-phenyloxirane + H2O => 1,3-Diphenyl-1,2-propanediol; inhibited by 4'-Methylchalcone oxide
  H2O + 2-Benzyl-3-phenyloxirane => 1,3-Diphenyl-1,2-propanediol
  2-Benzyl-3-phenyloxirane + H2O => 1,3-Diphenyl-1,2-propanediol; inhibited by 4-Methoxychalcone oxide
  2-Benzyl-3-phenyloxirane + H2O => 1,3-Diphenyl-1,2-propanediol; inhibited by 4-Nitrochalcone oxide
  H2O + 2-Benzyl-3-phenyloxirane => 1,3-Diphenyl-1,2-propanediol; inhibited by 4-Butylchalcone oxide
  2-Benzyl-3-phenyloxirane + H2O => 1,3-Diphenyl-1,2-propanediol; inhibited by 4'-Methoxychalcone oxide
  2-Benzyl-3-phenyloxirane + H2O => 1,3-Diphenyl-1,2-propanediol; inhibited by 4'-Nitrochalcone oxide
  2-Benzyl-3-phenyloxirane + H2O => 1,3-Diphenyl-1,2-propanediol; inhibited by 4-Bromo-4'-methoxychalcone oxide
Caenorhabditis elegans: soluble epoxide hydrolase (EC 3.3.2.10), ceeh-1 (G5EBI4). Source: Identification of two epoxide hydrolases in Caenorhabditis elegans that metabolize mammalian lipid signaling molecules (PMID 18267101).
  H2O + 2-Benzyl-3-phenyloxirane => 1,3-Diphenyl-1,2-propanediol; rate law Michaelis-Menten; recombinant; pH 7.4, 30 °C; kcat 12 ± 0.5 s^-1, kcat/Km(2-Benzyl-3-phenyloxirane) 7e+04 M^-1 s^-1, Km(2-Benzyl-3-phenyloxirane) 0.00016 ± 2.1e-05 M
  2-Benzyl-3-phenyloxirane + H2O => 1,3-Diphenyl-1,2-propanediol; inhibited by N,N'-Dicyclohexylurea
  H2O + 2-Benzyl-3-phenyloxirane => 1,3-Diphenyl-1,2-propanediol; inhibited by N-Cyclohexyl-N'-dodecylurea
  2-Benzyl-3-phenyloxirane + H2O => 1,3-Diphenyl-1,2-propanediol; inhibited by 12-(3-Adamantan-1-ylureido)dodecanoic acid
Homo sapiens: soluble epoxide hydrolase (EC 3.3.2.10), EPHX2 (P34913). Source: Cress and potato soluble epoxide hydrolases: purification, biochemical characterization, and comparison to mammalian enzymes (PMID 10860549).
  2-Benzyl-3-phenyloxirane + H2O => 1,3-Diphenyl-1,2-propanediol; tissue liver
Mus musculus: soluble epoxide hydrolase (EC 3.3.2.10), Ephx2 (P34914). Source: Cress and potato soluble epoxide hydrolases: purification, biochemical characterization, and comparison to mammalian enzymes (PMID 10860549).
  2-Benzyl-3-phenyloxirane + H2O => 1,3-Diphenyl-1,2-propanediol; tissue liver
Rattus norvegicus: soluble epoxide hydrolase (EC 3.3.2.10), Ephx2 (P80299). Source: Cress and potato soluble epoxide hydrolases: purification, biochemical characterization, and comparison to mammalian enzymes (PMID 10860549).
  H2O + 2-Benzyl-3-phenyloxirane => 1,3-Diphenyl-1,2-propanediol
Solanum tuberosum: soluble epoxide hydrolase (EC 3.3.2.10), Q41413. Source: Cress and potato soluble epoxide hydrolases: purification, biochemical characterization, and comparison to mammalian enzymes (PMID 10860549).
  2-Benzyl-3-phenyloxirane + H2O => 1,3-Diphenyl-1,2-propanediol
  2-Benzyl-3-phenyloxirane + H2O => 1,3-Diphenyl-1,2-propanediol; inhibited by Chalcone oxide
  2-Benzyl-3-phenyloxirane + H2O => 1,3-Diphenyl-1,2-propanediol; inhibited by 4-Fluorochalcone oxide
  H2O + 2-Benzyl-3-phenyloxirane => 1,3-Diphenyl-1,2-propanediol; inhibited by 4-Bromochalcone oxide
  H2O + 2-Benzyl-3-phenyloxirane => 1,3-Diphenyl-1,2-propanediol; inhibited by 4-Methylchalcone oxide
  H2O + 2-Benzyl-3-phenyloxirane => 1,3-Diphenyl-1,2-propanediol; inhibited by 4'-Fluorochalcone oxide
  2-Benzyl-3-phenyloxirane + H2O => 1,3-Diphenyl-1,2-propanediol; inhibited by 4'-Bromochalcone oxide
  H2O + 2-Benzyl-3-phenyloxirane => 1,3-Diphenyl-1,2-propanediol; inhibited by 4'-Methylchalcone oxide
  H2O + 2-Benzyl-3-phenyloxirane => 1,3-Diphenyl-1,2-propanediol; inhibited by 4-Methoxychalcone oxide
  H2O + 2-Benzyl-3-phenyloxirane => 1,3-Diphenyl-1,2-propanediol; inhibited by 4-Nitrochalcone oxide
  H2O + 2-Benzyl-3-phenyloxirane => 1,3-Diphenyl-1,2-propanediol; inhibited by 4'-Methoxychalcone oxide
  2-Benzyl-3-phenyloxirane + H2O => 1,3-Diphenyl-1,2-propanediol; inhibited by 4'-Nitrochalcone oxide
  2-Benzyl-3-phenyloxirane + H2O => 1,3-Diphenyl-1,2-propanediol; inhibited by 4'-Phenylchalcone oxide
  H2O + 2-Benzyl-3-phenyloxirane => 1,3-Diphenyl-1,2-propanediol; inhibited by 4-Bromo-4'-methoxychalcone oxide